TGFB/EMT signalling in pSS
Organ Fibrosis and Autoimmunity: The Role of Inflammation in TGFβ-Dependent EMT. Margherita Sisto, et al. Biomolecules. 2021 Feb;11(2):310. PMC7922523, Figure 4

TGF-β/EMT signalling in pSS. TGF-β activates both the canonical SMAD2/3 pathway and the non-canonical MAPK pathway, triggering the EMT process in healthy SGEC. An inflammatory microenvironment including pro-inflammatory cytokines such as IL-17, IL-22, and IL-6 may induce EMT through the TGF-β/SMAD and non-SMAD signalling pathways. TGF-β exerts its cellular effects by linking to the TGF-β type I/ II receptor, and this binding leads to the activation of SMAD2/3 canonical signalling. Phosphorylated SMAD2/3, with cofactor SMAD4, form a heteromeric complex, which translocates to the nucleus to mediate signalling events linked to EMT activation. The activation of the transcription factor Snail and the induction of EMT markers have the consequence of upregulating the mesenchymal markers Vimentin and Collagen Type 1 and downregulating the epithelial marker E-Cadherin. During the activated EMT program, salivary epithelial cells exhibit dramatic morphological changes and the acquisition of mesenchymal properties, including an increased migratory capacity and contractility. Finally, these mesenchymal cells become myofibroblasts, which are responsible for progressive SG fibrosis. Alternatively, TGF-β can deliver signals via non-SMAD pathways, such as the MAPK signalling cascade including phosphorylated ERK1/2. The ERK1/2 signalling pathway has a complex and crucial correlation with the TGF-β1 system in controlling the EMT process.

Candidate Homo sapiens genes, from OCR of the figure and alias matching: TGFBR1, TGFBR3, SMAD2, SMAD3, SMAD4, CDH1
